Reaction: 5'-deoxyadenosine + Vitamin B12 + Antibiotic G-418 + L-methionine = S-adenosyl-L-methionine + gentamicin X2 + Methylcobalamin
Not balanced or not checked.
Compounds:
- 5'-deoxyadenosine (MNXM1103313; chebi:17319), C10H13N5O3, charge 0, SMILES C[C@H]1O[C@@H](N2C=NC3=C2N=CN=C3N)[C@H](O)[C@@H]1O
- Vitamin B12 (MNXM736799; keggC:C05776), C62H88CoN13O14P*, charge 0, SMILES [*][Co+]N1/C2=C(/C)C3=N/C(=C\C4=N/C(=C(/C)C5=N[C@@](C)(C1[C@H](CC(N)=O)[C@@]2(C)CCC(=O)NC[C@@H](C)OP(=O)([O-])O[C@H]1[C@@H](O)[C@@H](N2C=NC6=C2C=C(C)C(C)=C6)O[C@@H]1CO)[C@@](C)(CC(N)=O)[C@@H]5CCC(N)=O)[C@@](C)(CC(N)=O)[C@@H]4CCC(N)=O)C(C)(C)[C@@H]3CCC(N)=O
- Antibiotic G-418 (MNXM738021; keggC:C17703), C20H40N4O10, charge 0, SMILES CN[C@@H]1[C@@H](O)[C@@H](O[C@@H]2[C@@H](O)[C@H](O[C@H]3O[C@H]([C@@H](C)O)[C@@H](O)[C@H](O)[C@H]3N)[C@@H](N)C[C@H]2N)OC[C@]1(C)O
- L-methionine (MNXM738804; chebi:57844), C5H11NO2S, charge 0, SMILES CSCC[C@H]([NH3+])C(=O)[O-]
- S-adenosyl-L-methionine (MNXM1363767; chebi:59789), C15H23N6O5S, charge 1, SMILES C[S+](CC[C@H]([NH3+])C(=O)[O-])C[C@H]1O[C@@H](N2C=NC3=C2N=CN=C3N)[C@H](O)[C@@H]1O
- gentamicin X2 (MNXM54877; chebi:195255), C19H42N4O10, charge 4, SMILES C[NH2+][C@@H]1[C@@H](O)[C@@H](O[C@@H]2[C@@H](O)[C@H](O[C@H]3O[C@H](CO)[C@@H](O)[C@H](O)[C@H]3[NH3+])[C@@H]([NH3+])C[C@H]2[NH3+])OC[C@]1(C)O
- Methylcobalamin (MNXM727391; seedM:cpd12878), C63H90CoN13O14P, charge -1, SMILES CC1=C(C)C=C2C(=C1)N1C=[N+]2[C@H]2O[C@H](CO)[C@@H](OP(=O)([O-])O[C@H](C)CNC(=O)CC[C@@]3(C)C4=C(C)C5=[N+]6C(=CC7=C(CCC(N)=O)[C@](C)(CC(N)=O)C8=C(C)C9=[N+]%10[C@@](C)([C@@H]([C@@H]3CC(N)=O)N4[Co-3]16%10(C)N78)[C@@](C)(CC(N)=O)[C@@H]9CCC(N)=O)C(C)(C)[C@@H]5CCC(N)=O)[C@H]2O

The same reaction in each source database:
- KEGG: Methylcobalamin + Gentamicin X2 + S-Adenosyl-L-methionine <=> Vitamin B12 + Antibiotic G-418 + 5'-Deoxyadenosine + L-Methionine

Names: S-adenosyl-L-methionine:methylcob(III)alamin:gentamicin-X2 methyltransferase; gentamicin X2 methyltransferase
EC numbers: 2.1.1.390 (gentamicin X2 methyltransferase)
Source identifiers: KEGG R11294
MetaNetX MNXR114592
